Reaction: 2-oxoglutarate (MNXM1368744) + L-enduracididine (MNXM146405) + O2 (MNXM735438) = CO2 (MNXM13) + (3S)-3-hydroxy-L-enduracididine (MNXM146327) + succinate (MNXM25)
Mass and charge balanced.

The same reaction in each source database:
- KEGG: L-Enduracididine + 2-Oxoglutarate + Oxygen <=> (3S)-3-Hydroxy-L-enduracididine + Succinate + CO2
- MetaCyc: L-enduracididine + 2-oxoglutarate + dioxygen => (3S)-3-hydroxy-L-enduracididine + succinate + CO2
- Rhea: L-enduracididine + 2-oxoglutarate + O2 = (3S)-3-hydroxy-L-enduracididine + succinate + CO2
- ModelSEED: O2 + 2-Oxoglutarate + L-Enduracididine = CO2 + Succinate + (3S)-3-Hydroxy-L-enduracididine

Names: L-enduracididine,2-oxoglutarate:O2 oxidoreductase (3-hydroxylating); enduracididine beta-hydroxylase
EC numbers: 1.14.11.40 (enduracididine beta-hydroxylase)
Source identifiers: KEGG R10413, MetaCyc RXN-14541, Rhea 36603, ModelSEED rxn40218
MetaNetX MNXR113755
